An enzyme

This enzyme is Deleted entry.
EC 1.13.11.44
Class: Oxidoreductases > Acting on single donors with incorporation of molecular oxygen (oxygenases) > With incorporation of two atoms of oxygen

Comment:
Deleted entry: linoleate diol synthase. Activity is covered by EC 1.13.11.60, linoleate 8R-lipoxygenase and EC 5.4.4.6, 9,12-octadecadienoate 8-hydroperoxide 8S-isomerase.

History:
EC 1.13.11.44 created 2000, deleted 2011
